# Alirocumab (USAN)
KEGG drug D10335
Also called: Praluent (TN)

[Properties]
- Formula: C6472H9996N1736O2032S42
- Exact mass: 145892.049
- Mol weight: 145981.7606
- Type: Peptide Monoclonal antibody
- Sequence: (Heavy chain) EVQLVESGGG LVQPGGSLRL SCAASGFTFN NYAMNWVRQA PGKGLDWVST ISGSGGTTNY ADSVKGRFII SRDSSKHTLY LQMNSLRAED TAVYYCAKDS NWGNFDLWGR GTLVTVSSAS TKGPSVFPLA PSSKSTSGGT AALGCLVKDY FPEPVTVSWN SGALTSGVHT FPAVLQSSGL YSLSSVVTVP SSSLGTQTYI CNVNHKPSNT KVDKKVEPKS CDKTHTCPPC PAPELLGGPS VFLFPPKPKD TLMISRTPEV TCVVVDVSHE DPEVKFNWYV DGVEVHNAKT KPREEQYNST YRVVSVLTVL HQDWLNGKEY KCKVSNKALP APIEKTISKA KGQPREPQVY TLPPSRDELT KNQVSLTCLV KGFYPSDIAV EWESNGQPEN NYKTTPPVLD SDGSFFLYSK LTVDKSRWQQ GNVFSCSVMH EALHNHYTQK SLSLSPG (Light chain) DIVMTQSPDS LAVSLGERAT INCKSSQSVL YRSNNRNFLG WYQQKPGQPPNLLIYWASTR ESGVPDRFSG SGSGTDFTLT ISSLQAEDVA VYYCQQYYTT PYTFGQGTKL EIKRTVAAPS VFIFPPSDEQ LKSGTASVVC LLNNFYPREA KVQWKVDNAL QSGNSQESVT EQDSKDSTYS LSSTLTLSKA DYEKHKVYAC EVTHQGLSSP VTKSFNRGEC (Disulfide bridge: H22-H96, H145-H201, H221-L-220, H227-H'227, H230-H'230, H262-H322, H368-H426, H'22-H'96, H'145-H'201, H'221-L'220, H'262-H'322, H'368-H'426, L23-L94, L140-L200, L'23-L'94, L'140-L'200)

[Efficacy]
- Antihyperlipidemic, Anti-PCSK9 antibody

[Diseases]
- Mmyocardial infarction
- Primary hyperlipidemia
- Heterozygous familial hypercholesterolemia

[Targets]
- PCSK9

[Pathways of the targets]
- Cholesterol metabolism (hsa04979)

[Class]
- Hypolipidemic agent
- DG01946  Hypolipidemic agent
- DG03128  Anti-PCSK9 antibody and siRNA

[Classification]
- Anatomical Therapeutic Chemical (ATC) classification > C CARDIOVASCULAR SYSTEM > C10 LIPID MODIFYING AGENTS > C10A LIPID MODIFYING AGENTS, PLAIN > C10AX Other lipid modifying agents > C10AX14 Alirocumab
- USP drug classification > Cardiovascular Agents > Dyslipidemics, PCSK9 Inhibitor > Alirocumab
- Drug groups > Hypolipidemic agent > DG01946  Hypolipidemic agent > DG03128  Anti-PCSK9 antibody and siRNA
- Drug classes > Cardiovascular agent > DG01946  Hypolipidemic agent
- Target-based classification of drugs > Enzymes > Hydrolases (EC3) > Serine peptidases > PCSK9
- New drug approvals in the USA [br08319.html] > New molecular entities and new therapeutic biological products
- New drug approvals in Europe [br08329.html] > European public assessment reports (EPAR) authorised medicine
- New drug approvals in Japan [br08318.html] > Drugs with new active ingredients
- New drug approvals in the USA, Europe and Japan [br08328.html] > Approval dates by FDA, EMA and PMDA

[Comment]
- Treatment of hypercholesterolemia
- ATC code: C10AX14
- Product: D10335<US>

[Cross-references]
- CAS: 1245916-14-6
- PubChem: 172232429
